Target: ZC3H7A
Organism: Homo sapiens
Identifier: Q8IWR0
Protein name: Zinc finger CCCH domain-containing protein 7A

Regulation collected from pathway and interaction resources:
Signalling regulators without a cited paper, each activates ZC3H7A: STK17A [Wang]
AR (Androgen receptor) regulates transcription of ZC3H7A [HTRIdb; PMID 20610535]
FOXP3 (Forkhead box protein P3) regulates transcription of ZC3H7A [HTRIdb; PMID 20554955]
Binding partners, no direction known: COL7A1 [HPRD, SPIKE; PMID 16169070]; PAK1 [SPIKE; PMID 20936779]

Intercellular roles and location: intracellular